Ortholog: alkene monooxygenase alpha subunit
KEGG ortholog K22357
Symbol: amoA
EC: 1.14.13.69

## Reactions catalysed
- Ethylene + Oxygen + NADH + H+ <=> Ethylene oxide + NAD+ + H2O (R05444)
- Vinyl chloride + NADH + H+ + Oxygen <=> Chloroethylene oxide + NAD+ + H2O (R11901)

## Pathways
- Chloroalkane and chloroalkene degradation (map00625)
- Metabolic pathways (map01100)
- Microbial metabolism in diverse environments (map01120)

## Functional classification
- Enzymes > 1. Oxidoreductases > 1.14  Acting on paired donors, with incorporation or reduction of molecular oxygen > 1.14.13  With NADH or NADPH as one donor, and incorporation of one atom of oxygen into the other donor > 1.14.13.69  alkene monooxygenase

## Cross-references
- GO: 0018645

## References
- Zhou NY et al. The alkene monooxygenase from Xanthobacter strain Py2 is closely related to aromatic monooxygenases and catalyzes aromatic monohydroxylation of benzene, toluene, and phenol. Appl Environ Microbiol 65:1589-95 (1999) doi:10.1128/AEM.65.4.1589-1595.1999
